Organism: Aspergillus sp. ATCC 58397
Specific function: ABC transporter; part of the gene cluster that mediates the biosynthesis of echinocandin B, a fungal lipidated cyclic hexapeptide that acts as an antifungal agent (PubMed:22998630).
Domains: ABC_tran (PF00005), ABC_membrane (PF00664)

## Associated metabolites
Echinocandin B

## Gene Ontology
Cellular component: integral to membrane; plasma membrane
Molecular function: ATP binding; ATPase-coupled transmembrane transporter activity

## References
PMID 22998630

Protein: ABC transporter ecdL (gene ECDL, UniProt K0E4D9, HMDBP13368); also called Echinocandin B biosynthetic cluster protein L